10H-3,6-diazaphenothiazine
Rattus norvegicus, Comparative Toxicogenomics Database, MeSH C000627785

10H-3,6-diazaphenothiazine results in increased activity of protein:
- Casp2, Casp6, Casp8, Casp9 (PMID 32619082)

Effects on cell and tissue processes:
- 10H-3,6-diazaphenothiazine results in increased apoptotic DNA fragmentation, in MCF-7 Cells, Cell Nucleus (PMID 32619082)
- 10H-3,6-diazaphenothiazine results in increased apoptotic process, in MCF-7 Cells (PMID 32619082)
- 10H-3,6-diazaphenothiazine affects cellular metabolic process, in Embryo, Mammalian, Heart, Myoblasts, Cell Line (PMID 32619082)
- 10H-3,6-diazaphenothiazine results in increased cysteine-type endopeptidase activity involved in apoptotic process, in MCF-7 Cells (PMID 32619082)
- 10H-3,6-diazaphenothiazine results in increased necrotic cell death, in MCF-7 Cells (PMID 32619082)
- 10H-3,6-diazaphenothiazine affects reactive oxygen species metabolic process, in MCF-7 Cells (PMID 32619082)
- [10H-3,6-diazaphenothiazine affects reactive oxygen species metabolic process] which results in increased abundance of Reactive Oxygen Species, in MCF-7 Cells (PMID 32619082)
- 10H-3,6-diazaphenothiazine affects regulation of mitochondrial membrane potential, in MCF-7 Cells (PMID 32619082)
